# protein DEK
KEGG ortholog K17046
Symbol: DEK

## Functional classification
* KEGG Orthology (KO) > Brite Hierarchies > Protein families: genetic information processing > Chromosome and associated proteins
* Chromosome and associated proteins > Eukaryotic type > Chromatin remodeling factors > B-WICH complex

## Genes in model organisms
* Homo sapiens (human): DEK
* Mus musculus (house mouse): Dek
* Drosophila melanogaster (fruit fly): 2R:16856220..>16861738 Dek
* Arabidopsis thaliana (thale cress): AT3G48710, AT4G26630, AT5G55660, AT5G63550
* Rattus norvegicus (rat): Dek
* Danio rerio (zebrafish): dek
* Oryza sativa japonica (Japanese rice): 4327229, 4333378

## References
* Hu HG et al. The distribution of the DEK protein in mammalian chromatin. Biochem Biophys Res Commun 358:1008-14 (2007) doi:10.1016/j.bbrc.2007.05.019
* Cavellan E et al. The WSTF-SNF2h chromatin remodeling complex interacts with several nuclear proteins in transcription. J Biol Chem 281:16264-71 (2006) doi:10.1074/jbc.M600233200
